Possible Homo sapiens genes, matched automatically to the figure's text: ZBTB22, SULT1A1, TRIP10, FRK, BGN, GPI, PGPEP1, GLC1P, VCAN, MPI, PMM2, TMEM11, ATP5MK, LEMD3, NT5C2, ARSA

Caption: Putative glucomannan biosynthetic pathway in D. catenatum (modified from [,,,] Glc, glucose; Fru, fructose; Fru-6-P, fructose-6-phosphate; Glc-1-P, glucosophosphate-1-P; Glc-6-P, glucosophosphate-6-P; Man, mannose; Man-6-P, mannose-6-phosphate; Man-1-P, mannose-1-phosphate; AsA, ascorbic acid; SUT, sucrose transporter; STP, sugar transporter proteins; SuS, sucrose synthase; INV, invertase; FRK, fructokinase; HXK, hexokinase; PGI, phosphoglucose isomerase; UGP, UDP-Glc pyrophosphorylase; AGP, ADP-Glc pyrophosphorylase; GGP, GDP-Glc pyrophosphorylase; PGM, phosphoglucomutase; GPT, glucose-6-phosphate transporter; BT1, brittle-1 protein, an ADP-Glc transporter; PMI, phosphate mannose isomerase; PMM, phosphomannomutase; GMP, GDP-mannose pyrophosphorylase; GMT, GDP-mannose transporter; CSLA, cellulose-like synthase A; CSLD, cellulose-like synthase D.
Paper: Glucomannan in Dendrobium catenatum: Bioactivities, Biosynthesis and Perspective. Luyan Qi, et al. Genes (Basel). 2022 Nov;13(11):1957. PMC9690530, F4
Pathway figure: Glucomannan in Dendrobium catenatum: Bioactivities, Biosynthesis and Perspective
